SNORD117 (Homo sapiens): relations recorded in Comparative Toxicogenomics Database

SNORD117 is affected by Lactic Acid [PMID 30851411]; arsenite(3-) [PMID 23974009]; bisphenol A [PMID 26248216]; dioxygen [PMID 24236059]; doxorubicin [PMID 29803840]; leflunomide [PMID 28988120]; methylparaben [PMID 31745603]; versicolorin A [PMID 32106047].